Association of ABCC2 haplotypes to Mycophenolic Acid Pharmacokinetics in Stable Kidney Transplant Recipients
Association of ABCC2 haplotypes to Mycophenolic Acid Pharmacokinetics in Stable Kidney Transplant Recipients. Daniel Brazeau, et al. J Clin Pharmacol. ;61(12):1592-1605. PMC9358627, F4

Diagram showing Mycophenolic Acid metabolic pathway (from Genvigir et al.). The multidrug resistance-associated protein 2 (MRP2) encoded by the gene ABCC2 is responsible for the excretion of MPAG and Ac-MPAG into the bile. Both calcineurin inhibitors, cyclosporine and tacrolimus, are substrates for ABCB1, an efflux transporter that encodes P-glycoprotein. See . MPA – mycophenolic acid; MPAG – mycophenolic acid glucuronide; MMF – mycophenolic mofetil; AcMPAG – acyl-mycophenolic acid glucuronide; DM-MPA – 6-O-desmethyl mycophenolic acid; GMP – guanosine 5’-monophosphate; IMP – inosine 5’-monophosphate; XMP – xanthosine 5-monophosphate.

Automatic matches of the figure's words to Homo sapiens gene names (unchecked): ABCB1, ABCC2, UGT1A7, UGT1A8, UGT1A10, UGT2B7, UGT1A9, IMPDH2, IMPDH1, CES2, CYP3A4, CYP3A5, CYP2C8
